Regulon: ylbH regulon
Species: Bacillus pumilus SAFR-032
Database: RegPrecise 3
Regulator family: RF00516
Regulog: ylbH - Bacillales
Regulator type: RNA regulatory element
Size: 2 genes in 1 operons
Method: comparative genomics reconstruction; positions are relative to the first gene's start codon

Regulated operons:
Operon ylbH-coaD
  Element: CAAAAAAACCCCCGC... at -305 (score 108)
  ylbH (BPUM_1394): Ribosomal RNA small subunit methyltransferase D (EC 2.1.1.-)
  coaD (BPUM_1395): Phosphopantetheine adenylyltransferase (EC 2.7.7.3)
